MARCHF1
Organism: Homo sapiens
Modification: polyubiquitination
Protein name: E3 ubiquitin-protein ligase MARCHF1

Substrates and sites (the sources may list a subunit or partner of the modifying enzyme):
HLA-DRA: Lys244 [SIGNOR; PMID 19117940]
HLA-DRB3: Lys254 [SIGNOR; PMID 19117940]
HLA-DRB4: Lys254 [SIGNOR; PMID 19117940]